(Fruf)1 (Glc2Ac3Ac4Ac6Ac)1
KEGG glycan G09452

[Properties]
* Mass: 510.4
* Composition: (Fruf)1 (Glc2Ac3Ac4Ac6Ac)1

[Cross-references]
* CCSD
* GlyTouCan: G22341XE
* JCGGDB: JCGG-STR028296
